Organism: Pongo abelii (Sumatran orangutan) (Pongo pygmaeus abelii)

Member: Cytochrome P450 1A2, gene CYP1A2, UniProt Q5RBQ1, EC 1.14.14.1, 4.2.1.152
  an organic molecule + reduced [NADPH--hemoprotein reductase] + O2 => an alcohol + oxidized [NADPH--hemoprotein reductase] + H2O + H(+) [RHEA:17149]
  17beta-estradiol + reduced [NADPH--hemoprotein reductase] + O2 => 2-hydroxy-17beta-estradiol + oxidized [NADPH--hemoprotein reductase] + H2O + H(+) [RHEA:47212]
  17beta-estradiol + reduced [NADPH--hemoprotein reductase] + O2 => 4-hydroxy-17beta-estradiol + oxidized [NADPH--hemoprotein reductase] + H2O + H(+) [RHEA:47280]
  estrone + reduced [NADPH--hemoprotein reductase] + O2 => 2-hydroxyestrone + oxidized [NADPH--hemoprotein reductase] + H2O + H(+) [RHEA:47208]
  estrone + reduced [NADPH--hemoprotein reductase] + O2 => 4-hydroxyestrone + oxidized [NADPH--hemoprotein reductase] + H2O + H(+) [RHEA:47292]
  cholesterol + reduced [NADPH--hemoprotein reductase] + O2 => 25-hydroxycholesterol + oxidized [NADPH--hemoprotein reductase] + H2O + H(+) [RHEA:50256]
  all-trans-retinol + reduced [NADPH--hemoprotein reductase] + O2 => all-trans-retinal + oxidized [NADPH--hemoprotein reductase] + 2 H2O + H(+) [RHEA:42092]
  all-trans-retinal + reduced [NADPH--hemoprotein reductase] + O2 => all-trans-retinoate + oxidized [NADPH--hemoprotein reductase] + H2O + 2 H(+) [RHEA:42088]
  (5Z,8Z,11Z,14Z)-eicosatetraenoate + reduced [NADPH--hemoprotein reductase] + O2 => (14R,15S)-epoxy-(5Z,8Z,11Z)-eicosatrienoate + oxidized [NADPH--hemoprotein reductase] + H2O + H(+) [RHEA:49860]
  (5Z,8Z,11Z,14Z)-eicosatetraenoate + reduced [NADPH--hemoprotein reductase] + O2 => (14S,15R)-epoxy-(5Z,8Z,11Z)-eicosatrienoate + oxidized [NADPH--hemoprotein reductase] + H2O + H(+) [RHEA:49856]
  (5Z,8Z,11Z,14Z,17Z)-eicosapentaenoate + reduced [NADPH--hemoprotein reductase] + O2 => (17R,18S)-epoxy-(5Z,8Z,11Z,14Z)-eicosatetraenoate + oxidized [NADPH--hemoprotein reductase] + H2O + H(+) [RHEA:39779]
  (4Z,7Z,10Z,13Z,16Z,19Z)-docosahexaenoate + reduced [NADPH--hemoprotein reductase] + O2 => (19R,20S)-epoxy-(4Z,7Z,10Z,13Z,16Z)-docosapentaenoate + oxidized [NADPH--hemoprotein reductase] + H2O + H(+) [RHEA:52120]
  (5S)-hydroperoxy-(6E,8Z,11Z,14Z)-eicosatetraenoate => 5-oxo-(6E,8Z,11Z,14Z)-eicosatetraenoate + H2O [RHEA:48632]
  (12S)-hydroperoxy-(5Z,8Z,10E,14Z)-eicosatetraenoate => 12-oxo-(5Z,8Z,10E,14Z)-eicosatetraenoate + H2O [RHEA:37947]
  (15S)-hydroperoxy-(5Z,8Z,11Z,13E)-eicosatetraenoate => 15-oxo-(5Z,8Z,11Z,13E)-eicosatetraenoate + H2O [RHEA:48636]
  (13S)-hydroperoxy-(9Z,11E)-octadecadienoate => 13-oxo-(9Z,11E)-octadecadienoate + H2O [RHEA:48716]
  (5Z,8Z,11Z,14Z)-eicosatetraenoate + reduced [NADPH--hemoprotein reductase] + O2 => 13-hydroxy-(5Z,8Z,11Z,14Z)-eicosatetraenoate + oxidized [NADPH--hemoprotein reductase] + H2O + H(+) [RHEA:52292]
  (5Z,8Z,11Z,14Z)-eicosatetraenoate + reduced [NADPH--hemoprotein reductase] + O2 => 19-hydroxy-(5Z,8Z,11Z,14Z)-eicosatetraenoate + oxidized [NADPH--hemoprotein reductase] + H2O + H(+) [RHEA:39759]
  (9Z,12Z)-octadecadienoate + reduced [NADPH--hemoprotein reductase] + O2 => 11-hydroxy-(9Z,12Z)-octadecadienoate + oxidized [NADPH--hemoprotein reductase] + H2O + H(+) [RHEA:52284]
  Cofactors: heme
  Location: Endoplasmic reticulum membrane; Peripheral membrane protein. Microsome membrane; Peripheral membrane protein
  Evidence for the pathway: by similarity
Member: Cytosolic phospholipase A2, gene PLA2G4A, UniProt Q5R8A5, EC 3.1.1.4, 3.1.1.5
  a 1,2-diacyl-sn-glycero-3-phosphocholine + H2O => a 1-acyl-sn-glycero-3-phosphocholine + a fatty acid + H(+) [RHEA:15801]
  a 1-O-alkyl-2-acyl-sn-glycero-3-phosphocholine + H2O => a 1-O-alkyl-sn-glycero-3-phosphocholine + a fatty acid + H(+) [RHEA:36231]
  a 1-acyl-sn-glycero-3-phosphocholine + H2O => sn-glycerol 3-phosphocholine + a fatty acid + H(+) [RHEA:15177]
  1-hexadecanoyl-2-(5Z,8Z,11Z,14Z-eicosatetraenoyl)-sn-glycero-3-phosphocholine + H2O => 1-hexadecanoyl-sn-glycero-3-phosphocholine + (5Z,8Z,11Z,14Z)-eicosatetraenoate + H(+) [RHEA:40427]
  1,2-di-(5Z,8Z,11Z,14Z-eicosatetraenoyl)-sn-glycero-3-phosphocholine + H2O => 1-(5Z,8Z,11Z,14Z-eicosatetraenoyl)-sn-glycero-3-phosphocholine + (5Z,8Z,11Z,14Z)-eicosatetraenoate + H(+) [RHEA:41075]
  1-octadecanoyl-2-(5Z,8Z,11Z,14Z-eicosatetraenoyl)-sn-glycero-3-phosphocholine + H2O => 1-octadecanoyl-sn-glycero-3-phosphocholine + (5Z,8Z,11Z,14Z)-eicosatetraenoate + H(+) [RHEA:40519]
  1-hexadecanoyl-2-(9Z,12Z-octadecadienoyl)-sn-glycero-3-phosphocholine + H2O => (9Z,12Z)-octadecadienoate + 1-hexadecanoyl-sn-glycero-3-phosphocholine + H(+) [RHEA:40811]
  1-octadecanoyl-2-(9Z,12Z,15Z-octadecatrienoyl)-sn-glycero-3-phosphocholine + H2O => (9Z,12Z,15Z)-octadecatrienoate + 1-octadecanoyl-sn-glycero-3-phosphocholine + H(+) [RHEA:41307]
  1-(5Z,8Z,11Z,14Z-eicosatetraenoyl)-2-hexadecanoyl-sn-glycero-3-phosphocholine + H2O => 1-(5Z,8Z,11Z,14Z-eicosatetraenoyl)-sn-glycero-3-phosphocholine + hexadecanoate + H(+) [RHEA:41071]
  1-O-hexadecyl-2-(5Z,8Z,11Z,14Z)-eicosatetraenoyl-sn-glycero-3-phosphocholine + H2O => 1-O-hexadecyl-sn-glycero-3-phosphocholine + (5Z,8Z,11Z,14Z)-eicosatetraenoate + H(+) [RHEA:41067]
  1,2-di-(9Z-octadecenoyl)-sn-glycero-3-phospho-(1'-sn-glycerol) + H2O => 1-(9Z-octadecenoyl)-sn-glycero-3-phospho-(1'-sn-glycerol) + (9Z)-octadecenoate + H(+) [RHEA:41123]
  1-octadecanoyl-2-(5Z,8Z,11Z,14Z-eicosatetraenoyl)-sn-glycero-3-phosphate + H2O => 1-octadecanoyl-sn-glycero-3-phosphate + (5Z,8Z,11Z,14Z)-eicosatetraenoate + H(+) [RHEA:40451]
  1-hexadecanoyl-sn-glycero-3-phosphocholine + H2O => sn-glycerol 3-phosphocholine + hexadecanoate + H(+) [RHEA:40435]
  2-(prostaglandin E2)-sn-glycero-3-phosphoethanolamine + H2O => sn-glycero-3-phosphoethanolamine + prostaglandin E2 + H(+) [RHEA:53704]
  2-[(15S)-hydroxy-(5Z,8Z,11Z,13E)-eicosatetraenoyl]-sn-glycero-3-phosphocholine + H2O => (15S)-hydroxy-(5Z,8Z,11Z,13E)-eicosatetraenoate + sn-glycerol 3-phosphocholine + H(+) [RHEA:53700]
  2-[(15R)-hydroxy-(5Z,8Z,11Z,13E)-eicosatetraenoyl]-sn-glycero-3-phosphocholine + H2O => (15R)-hydroxy-(5Z,8Z,11Z,13E)-eicosatetraenoate + sn-glycerol 3-phosphocholine + H(+) [RHEA:53696]
  2-(prostaglandin E2)-sn-glycero-3-phosphocholine + H2O => prostaglandin E2 + sn-glycerol 3-phosphocholine + H(+) [RHEA:53692]
  2-[(11R)-hydroxy-(5Z,8Z,12E,14Z)-eicosatetraenoyl]-sn-glycero-3-phosphocholine + H2O => (11R)-hydroxy-(5Z,8Z,12E,14Z)-eicosatetraenoate + sn-glycerol 3-phosphocholine + H(+) [RHEA:53688]
  1-(5Z,8Z,11Z,14Z-eicosatetraenoyl)-2-O-hexadecyl-sn-glycero-3-phosphocholine + H2O => 2-O-hexadecyl-sn-glycero-3-phosphocholine + (5Z,8Z,11Z,14Z)-eicosatetraenoate + H(+) [RHEA:41271]
  1-octadecanoyl-2-(5Z,8Z,11Z,14Z-eicosatetraenoyl)-sn-glycero-3-phosphocholine + glycerol => 1-(5Z,8Z,11Z,14Z-eicosatetraenoyl)-glycerol + 1-octadecanoyl-sn-glycero-3-phosphocholine [RHEA:41099]
  1-octadecanoyl-2-(9Z,12Z,15Z-octadecatrienoyl)-sn-glycero-3-phosphocholine + glycerol => 1-(9Z,12Z,15Z-octadecatrienoyl)-glycerol + 1-octadecanoyl-sn-glycero-3-phosphocholine [RHEA:41087]
  Regulation: Activated by cytosolic calcium, which is necessary for binding to membrane lipids. Activated by phosphorylation in response to mitogenic stimuli.
  Location: Cytoplasm. Golgi apparatus membrane. Nucleus envelope
  Evidence for the pathway: by similarity

Pathway: arachidonate metabolism (lipid metabolism) in Pongo abelii (Sumatran orangutan) (Pongo pygmaeus abelii).
